Pathway: AMP biosynthesis via salvage pathway
Organism: Yersinia pestis

Class: Purine metabolism

Sub-pathway: AMP from ADP
Step 1 of 1: Adenylate kinase, gene adk (YPO3118), UniProt O69172, EC 2.7.4.3
  AMP + ATP = 2 ADP [RHEA:12973]
  Location: Cytoplasm
  Evidence for the pathway: by sequence model

Sub-pathway: AMP from adenine
Step 1 of 1: Adenine phosphoribosyltransferase, gene apt (YPO3123), UniProt Q8ZC94, EC 2.4.2.7
  AMP + diphosphate = 5-phospho-alpha-D-ribose 1-diphosphate + adenine [RHEA:16609]
  Location: Cytoplasm
  Evidence for the pathway: by sequence model
